Organism: Escherichia coli K-12 MG1655
EC: 3.4.23.43, 2.1.1.-
General function: transport
Specific function: Cleaves type-4 fimbrial leader sequence and methylates the N-terminal (generally Phe) residue.

## Pathways
Operon: General Secretory pathway (PW000992)

## Gene Ontology
Function: aspartic-type endopeptidase activity; integral component of membrane; plasma membrane; transferase activity; transport

Protein: Type 4 prepilin-like proteins leader peptide-processing enzyme (gspO, b3335, UniProt P25960)